# motile sperm domain-containing protein 1/3
KEGG ortholog K29032
Symbol: MOSPD1_3

Genes in model organisms
  Homo sapiens (human): MOSPD1, MOSPD3
  Rattus norvegicus (rat): Mospd3, Mospd1, Mospd1l1
